riboflavin(in) + ATP + H2O = riboflavin(out) + ADP + phosphate + H(+)
Rhea reaction RHEA:61352

Participants:
- riboflavin [riboflavin(1−)] (inside): CHEBI:57986; formula C17H19N4O6, charge -1; SMILES Cc1cc2nc3c(=O)[n-]c(=O)nc-3n(C[C@H](O)[C@H](O)[C@H](O)CO)c2cc1C
- ATP [ATP(4−)]: CHEBI:30616; formula C10H12N5O13P3, charge -4; SMILES Nc1ncnc2c1ncn2[C@@H]1O[C@H](COP(=O)([O-])OP(=O)([O-])OP(=O)([O-])[O-])[C@@H](O)[C@H]1O
- H2O [water]: CHEBI:15377; formula H2O, charge 0; SMILES O
- riboflavin [riboflavin(1−)] (outside): CHEBI:57986; formula C17H19N4O6, charge -1; SMILES Cc1cc2nc3c(=O)[n-]c(=O)nc-3n(C[C@H](O)[C@H](O)[C@H](O)CO)c2cc1C
- ADP [ADP(3−)]: CHEBI:456216; formula C10H12N5O10P2, charge -3; SMILES Nc1ncnc2c1ncn2[C@@H]1O[C@H](COP(=O)([O-])OP(=O)([O-])[O-])[C@@H](O)[C@H]1O
- phosphate [hydrogenphosphate]: CHEBI:43474; formula HO4P, charge -2; SMILES O=P([O-])([O-])O
- H(+) [hydron]: CHEBI:15378; formula H, charge 1; SMILES [H+]
Reaction SMILES (left to right): CC1=C(C)C=C2C(=C1)/N=C1C(=O)[N-]C(=O)\N=C/1N2C[C@H](O)[C@H](O)[C@H](O)CO.NC1=NC=NC2=C1N=CN2[C@@H]1O[C@H](COP(=O)([O-])OP(=O)([O-])OP(=O)([O-])[O-])[C@@H](O)[C@H]1O.[H]O[H]>>CC1=C(C)C=C2C(=C1)/N=C1C(=O)[N-]C(=O)\N=C/1N2C[C@H](O)[C@H](O)[C@H](O)CO.NC1=NC=NC2=C1N=CN2[C@@H]1O[C@H](COP(=O)([O-])OP(=O)([O-])[O-])[C@@H](O)[C@H]1O.O=P([O-])([O-])O.[H+]
Status: approved, transport across a membrane, chemically balanced.

Enzymes curated in Swiss-Prot (9 proteins, 8 organisms):
- Mus musculus (Mouse): Abcg2, Broad substrate specificity ATP-binding cassette transporter ABCG2 (Q7TMS5; physiological direction left-to-right; experimental; PMID:17145775)
- Bos taurus (Bovine): ABCG2, Broad substrate specificity ATP-binding cassette transporter ABCG2 (Q4GZT4; physiological direction left-to-right; by similarity)
- Drosophila melanogaster (Fruit fly): w, Protein white (P10090; curator inference; PMID:117796, PMID:33820991); bw, Protein brown (P12428; curator inference; PMID:33820991)
- Drosophila virilis (Fruit fly): bw, Protein brown (Q24739; by similarity)
- Homo sapiens (Human): ABCG2, Broad substrate specificity ATP-binding cassette transporter ABCG2 (Q9UNQ0; physiological direction left-to-right; by similarity)
- Macaca mulatta (Rhesus macaque): ABCG2, Broad substrate specificity ATP-binding cassette transporter ABCG2 (Q5MB13; physiological direction left-to-right; by similarity)
- Rattus norvegicus (Rat): Abcg2, Broad substrate specificity ATP-binding cassette transporter ABCG2 (Q80W57; physiological direction left-to-right; by similarity)
- Sus scrofa (Pig): ABCG2, Broad substrate specificity ATP-binding cassette transporter ABCG2 (Q8MIB3; physiological direction left-to-right; by similarity)

Literature: PMID:17145775
